Organism: Streptococcus agalactiae serotype V (strain ATCC BAA-611 / 2603 V/R)

Sub-pathway: acetyl-CoA from acetate
Step 1 of 2: Acetate kinase, gene ackA (SAG0168), UniProt Q8E231, EC 2.7.2.1
  acetate + ATP = acetyl phosphate + ADP [RHEA:11352]
  Cofactors: Mg(2+), Mn(2+)
  Location: Cytoplasm
  Evidence for the pathway: by sequence model

Pathway: acetyl-CoA biosynthesis (metabolic intermediate biosynthesis) in Streptococcus agalactiae serotype V (strain ATCC BAA-611 / 2603 V/R).
